Delta-4 fatty acid desaturase (Acyl-lipid (7-3)-desaturase, Q8S3C0), Thraustochytrium sp. ATCC21685
============================================================

Lipid metabolism enzyme curated in SwissLipids (SLP:000000466). Curated reactions: 2.

1. 2 [Fe(II)-cytochrome b5] + a (7Z,10Z,13Z,16Z,19Z)-docosapentaenoyl derivative + 2 H(+) + O2 => 2 [Fe(III)-cytochrome b5] + a (4Z,7Z,10Z,13Z,16Z,19Z)-docosahexaenoyl derivative + 2 H2O (RHEA:63709)
2. 2 [Fe(II)-cytochrome b5] + a (7Z,10Z,13Z,16Z)-docosatetraenoyl derivative + 2 H(+) + O2 => 2 [Fe(III)-cytochrome b5] + a (4Z,7Z,10Z,13Z,16Z)-docosapentaenoyl derivative + 2 H2O (RHEA:63713)